Candidate Homo sapiens genes, from OCR of the figure and alias matching: SLC7A1, ARHGEF12, SLC7A2

Caption: Pathways for utilization of L-Arg and potential biological effects relevant to colonic homeostasis. Solid lines represent known biochemical processes, and dotted lines indicate potential effects. L-Arg is imported into cells by the transport proteins CAT1 and CAT2. This process is competitively inhibited by L-Orn and L-Lys. Once inside cells, L-Arg can be utilized by two competing pathways. 1. The arginase pathway generates L-Orn, which is the substrate for ornithine decarboxylase (ODC) that produces the polyamines putrescine, spermidine, and spermine. Polyamines have been shown to play a role in wound repair and are potential regulators of immune response, apoptosis and phagocytosis. 2. The inducible nitric oxide synthase (iNOS) pathway produces high levels of nitric oxide, which can have a wide variety of effects in the innate immune response. L-Arg may also have important roles in modulating the additional cellular functions indicated.
Paper: Increased Serum Levels of L-Arginine in Ulcerative Colitis and Correlation with Disease Severity. Shih-Kuang S. Hong, et al. Inflamm Bowel Dis. ;16(1):105-111. PMC2795785, Figure 5
Pathway figure: Pathways for utilization of L-Arg and potential biological effects relevant to colonic homeostasis
